Relations of Homo sapiens SNORD114-19 in Comparative Toxicogenomics Database, through Pathway Commons

SNORD114-19 is affected by methylisothiazolinone [PMID 31629900].